transcription initiation factor TFIIH subunit 4
KEGG ortholog K03144
Symbol: TFIIH4, GTF2H4, TFB2

[Pathways]
- Basal transcription factors (map03022)
- Nucleotide excision repair (map03420)
- Viral carcinogenesis (map05203)

[Diseases]
- Xeroderma pigmentosum (H01428)

[Functional classification]
- KEGG Orthology (KO) > Brite Hierarchies > Protein families: genetic information processing > Transcription machinery
- KEGG Orthology (KO) > Brite Hierarchies > Protein families: genetic information processing > DNA repair and recombination proteins
- Transcription machinery > Eukaryotic type > RNA polymerase II system > Basal transcription factors > TFIIH
- DNA repair and recombination proteins > Eukaryotic type > SSBR (single strand breaks repair) > NER (nucleotide excision repair) > TFIIH complex

[Genes in model organisms]
- Homo sapiens (human): GTF2H4
- Mus musculus (house mouse): Gtf2h4
- Drosophila melanogaster (fruit fly): mrn
- Caenorhabditis elegans (nematode): gtf-2H4
- Saccharomyces cerevisiae (budding yeast): TFB2
- Arabidopsis thaliana (thale cress): AT4G17020
- Rattus norvegicus (rat): Gtf2h4
- Danio rerio (zebrafish): gtf2h4
- Schizosaccharomyces pombe (fission yeast): tfb2
- Oryza sativa japonica (Japanese rice): 4337426

[Cross-references]
- GO: 0016251

[References]
- Svejstrup JQ et al. RNA polymerase transcription factor IIH holoenzyme from yeast. J Biol Chem 269:28044-8 (1994) PMID:7961739
- Sung P et al. Reconstitution of TFIIH and requirement of its DNA helicase subunits, Rad3 and Rad25, in the incision step of nucleotide excision repair. J Biol Chem 271:10821-6 (1996) PMID:8631896
